References for The Plant/Algal/Chlorella Nitrate Transporter Accessory Protein (Nar2.1) Family (TC 8.A.20)

Rubio, L., J. Díaz-García, V. Amorim-Silva, A.P. Macho, M.A. Botella, and J.A. Fernández. (2019). Molecular Characterization of , the Putative Sodium Dependent High-Affinity Nitrate Transporter of L. Int J Mol Sci 20:.